MNXR159824: galactosyltransferase I LPS O6 antigen biosynthesis

Reaction: N acetylgalactosamyl mannosyl mannosyl N acetylglucosamyl undecaprenyl diphosphate + UDP = Mannosyl mannosyl N acetylglucosamyl undecaprenyl diphosphate + UDP-N-acetyl-alpha-D-galactosamine
Not balanced or not checked.
Compounds:
- N acetylgalactosamyl mannosyl mannosyl N acetylglucosamyl undecaprenyl diphosphate (MNXM1092995; biggM:gammagund)
- UDP (MNXM1102128; chebi:58223), C9H11N2O12P2, charge -3, SMILES O=C1C=CN([C@@H]2O[C@H](COP(=O)([O-])OP(=O)([O-])[O-])[C@@H](O)[C@H]2O)C(=O)N1
- Mannosyl mannosyl N acetylglucosamyl undecaprenyl diphosphate (MNXM1093387; biggM:mmagund)
- UDP-N-acetyl-alpha-D-galactosamine (MNXM1100890; chebi:67138), C17H25N3O17P2, charge -2, SMILES CC(=O)N[C@H]1[C@@H](OP(=O)([O-])OP(=O)([O-])OC[C@H]2O[C@@H](N3C=CC(=O)NC3=O)[C@H](O)[C@@H]2O)O[C@H](CO)[C@H](O)[C@@H]1O

The same reaction in each source database:
- BiGG O6GALT1 (galactosyltransferase I LPS O6 antigen biosynthesis): UDP C9H11N2O12P2 + N acetylgalactosamyl mannosyl mannosyl N acetylglucosamyl undecaprenyl diphosphate C83H139N2O27P2 = UDP-N-acetyl-D-galactosamine + Mannosyl mannosyl N acetylglucosamyl undecaprenyl diphosphate C75H125NO22P2
